A mathematical model (Escherichia coli)


Species
- aca: initial 0.5; fixed; CHEBI:15351; KEGG C00024
- oaa: initial 0.0014; fixed; CHEBI:30744; KEGG C00036
- coa: initial 0.0001; fixed; CHEBI:15346; KEGG C00010
- cit: initial 9; CHEBI:30769; KEGG C00158
- icit: initial 0.15; CHEBI:30887; KEGG C00311
- akg: initial 0.2; CHEBI:30915; KEGG C00026
- sca: initial 0.04; CHEBI:15380; KEGG C00091
- suc: initial 6; CHEBI:15741; KEGG C00042
- fa: initial 0.3; CHEBI:18012; KEGG C00122
- mal: initial 5; CHEBI:6650; KEGG C00711
- gly: initial 4; CHEBI:16891; KEGG C00048
- biosyn: initial 0.1; fixed

Reactions
1. CS: aca + oaa <=> coa + cit
   rate = cell * (Vf_cs * aca / Kaca_cs * oaa / Koaa_cs - Vr_cs * coa / Kcoa_cs * cit / Kcit_cs) / ((1 + aca / Kaca_cs + coa / Kcoa_cs) * (1 + oaa / Koaa_cs + cit / Kcit_cs))
   with Vf_cs = 446.88 10^-3 mole litre^-1 60*second^-1, Kaca_cs = 0.03 10^-3 mole litre^-1, Koaa_cs = 0.07 10^-3 mole litre^-1, Vr_cs = 4.4688 10^-3 mole litre^-1 60*second^-1, Kcoa_cs = 0.3 10^-3 mole litre^-1, Kcit_cs = 0.7 10^-3 mole litre^-1
   KEGG R00351
2. ACN: cit <=> icit
   rate = cell * (Vf_acn * cit / Kcit_acn - Vr_acn * icit / Kicit_acn) / (1 + cit / Kcit_acn + icit / Kicit_acn)
   with Vf_acn = 629.28 10^-3 mole litre^-1 60*second^-1, Kcit_acn = 1.7 10^-3 mole litre^-1, Vr_acn = 6.2928 10^-3 mole litre^-1 60*second^-1, Kicit_acn = 3.33 10^-3 mole litre^-1
   KEGG R01324
3. ICD: icit <=> akg
   rate = cell * (Vf_icd * icit / Kicit_icd - Vr_icd * akg / Kakg_icd) / (1 + icit / Kicit_icd + akg / Kakg_icd)
   with Vf_icd = 6.625 10^-3 mole litre^-1 60*second^-1, Kicit_icd = 0.008 10^-3 mole litre^-1, Vr_icd = 0.06625 10^-3 mole litre^-1 60*second^-1, Kakg_icd = 0.13 10^-3 mole litre^-1
   KEGG R00709
4. KDH: akg <=> sca
   rate = cell * (Vf_kdh * akg / Kakg_kdh - Vr_kdh * sca / Ksca_kdh) / (1 + akg / Kakg_kdh + sca / Ksca_kdh)
   with Vf_kdh = 57.344 10^-3 mole litre^-1 60*second^-1, Kakg_kdh = 0.1 10^-3 mole litre^-1, Vr_kdh = 0.57344 10^-3 mole litre^-1 60*second^-1, Ksca_kdh = 1 10^-3 mole litre^-1
   KEGG R08549
5. ScAS: sca <=> suc
   rate = cell * (Vf_scas * sca / Ksca_scas - Vr_scas * suc / Ksuc_scas) / (1 + sca / Ksca_scas + suc / Ksuc_scas)
   with Vf_scas = 8.96 10^-3 mole litre^-1 60*second^-1, Ksca_scas = 0.02 10^-3 mole litre^-1, Vr_scas = 0.0896 10^-3 mole litre^-1 60*second^-1, Ksuc_scas = 5 10^-3 mole litre^-1
   KEGG R00407
6. SDH: suc <=> fa
   rate = cell * (Vf_sdh * suc / Ksuc_sdh - Vr_sdh * fa / Kfa_sdh) / (1 + suc / Ksuc_sdh + fa / Kfa_sdh)
   with Vf_sdh = 17.7 10^-3 mole litre^-1 60*second^-1, Ksuc_sdh = 0.02 10^-3 mole litre^-1, Vr_sdh = 16.24 10^-3 mole litre^-1 60*second^-1, Kfa_sdh = 0.4 10^-3 mole litre^-1
   KEGG R00402
7. FUM: fa <=> mal
   rate = cell * (Vf_fum * fa / Kfa_fum - Vr_fum * mal / Kmal_fum) / (1 + fa / Kfa_fum + mal / Kmal_fum)
   with Vf_fum = 156.24 10^-3 mole litre^-1 60*second^-1, Kfa_fum = 0.15 10^-3 mole litre^-1, Vr_fum = 144.67 10^-3 mole litre^-1 60*second^-1, Kmal_fum = 0.04 10^-3 mole litre^-1
   KEGG R01082
8. MDH: mal <=> oaa
   rate = cell * (Vf_mdh * mal / Kmal_mdh - Vr_mdh * oaa / Koaa_mdh) / (1 + mal / Kmal_mdh + oaa / Koaa_mdh)
   with Vf_mdh = 1390.9 10^-3 mole litre^-1 60*second^-1, Kmal_mdh = 2.6 10^-3 mole litre^-1, Vr_mdh = 1276.06 10^-3 mole litre^-1 60*second^-1, Koaa_mdh = 0.04 10^-3 mole litre^-1
   KEGG R00342
9. ICL: icit <=> suc + gly
   rate = cell * (Vf_icl * icit / Kicit_icl - Vr_icl * suc / Ksuc_icl * gly / Kgly_icl) / (1 + icit / Kicit_icl + suc / Ksuc_icl + gly / Kgly_icl + icit / Kicit_icl * suc / Ksuc_icl + suc / Ksuc_icl * gly / Kgly_icl)
   with Vf_icl = 28.5 10^-3 mole litre^-1 60*second^-1, Kicit_icl = 0.604 10^-3 mole litre^-1, Vr_icl = 0.285 10^-3 mole litre^-1 60*second^-1, Ksuc_icl = 0.59 10^-3 mole litre^-1, Kgly_icl = 0.13 10^-3 mole litre^-1
   KEGG R00479
10. MS: gly + aca <=> mal + coa
   rate = cell * (Vf_ms * gly / Kgly_ms * aca / Kaca_ms - Vr_ms * mal / Kmal_ms * coa / Kcoa_ms) / ((1 + gly / Kgly_ms + mal / Kmal_ms) * (1 + aca / Kaca_ms + coa / Kcoa_ms))
   with Vf_ms = 28.5 10^-3 mole litre^-1 60*second^-1, Kgly_ms = 2 10^-3 mole litre^-1, Kaca_ms = 0.01 10^-3 mole litre^-1, Vr_ms = 0.285 10^-3 mole litre^-1 60*second^-1, Kmal_ms = 1 10^-3 mole litre^-1, Kcoa_ms = 0.1 10^-3 mole litre^-1
   KEGG R00472
11. SYN: akg <=> biosyn
   modifier: icit (raises the rate)
   rate = cell * 0.0341 * (Vf_icd * icit / Kicit_icd - Vr_icd * akg / Kakg_icd) / (1 + icit / Kicit_icd + akg / Kakg_icd)
   with Vf_icd = 6.625 10^-3 mole litre^-1 60*second^-1, Kicit_icd = 0.008 10^-3 mole litre^-1, Vr_icd = 0.06625 10^-3 mole litre^-1 60*second^-1, Kakg_icd = 0.13 10^-3 mole litre^-1
   GO:0006103

This is Singh2006_TCA_Ecoli_acetate (BioModels BIOMD0000000221).

Organism: Escherichia coli
Publication: PMID 16887020
Annotated as: KEGG ko00020, GO:0006097, GO:0006099, Reactome REACT_1785

This a model from the article:
Kinetic modeling of tricarboxylic acid cycle and glyoxylate bypass in Mycobacterium tuberculosis, and its application to assessment of drug targets.
Singh VK , Ghosh I Theor Biol Med Model 2006 Aug 3;3:27 16887020 ,
Abstract:
BACKGROUND: Targeting persistent tubercule bacilli has become an important challenge in the development of anti-tuberculous drugs. As the glyoxylate bypass is essential for persistent bacilli, interference with it holds the potential for designing new antibacterial drugs. We have developed kinetic models of the tricarboxylic acid cycle and glyoxylate bypass in Escherichia coli and Mycobacterium tuberculosis, and studied the effects of inhibition of various enzymes in the M. tuberculosis model. RESULTS: We used E. coli to validate the pathway-modeling protocol and showed that changes in metabolic flux can be estimated from gene expression data. The M. tuberculosis model reproduced the observation that deletion of one ofthe two isocitrate lyase genes has little effect on bacterial growth in macrophages, but deletion of both genes leads to the elimination of the bacilli from the lungs. It also substantiated the inhibition of isocitrate lyases by 3-nitropropionate. On the basis of our simulation studies, we propose that: (i) fractional inactivation of both isocitrate dehydrogenase 1 and isocitrate dehydrogenase 2 is required for a flux through the glyoxylate bypass in persistent mycobacteria; and (ii) increasing the amount of active isocitrate dehydrogenases can stop the flux through the glyoxylate bypass, so the kinase that inactivates isocitrate dehydrogenase 1 and/or the proposed inactivator of isocitrate dehydrogenase 2 is a potential target for drugs against persistent mycobacteria. In addition, competitive inhibition of isocitrate lyases along with a reduction in the inactivation of isocitrate dehydrogenases appears to be a feasible strategy for targeting persistent mycobacteria. CONCLUSION: We used kinetic modeling of biochemical pathways to assess various potential anti-tuberculous drug targets that interfere with the glyoxylate bypass flux, and indicated the type of inhibition needed to eliminate the pathogen. The advantage of such an approach to the assessment of drug targets is that it facilitates the study of systemic effect(s) of the modulation of the target enzyme(s) in the cellular environment.